MNXR157888: Transport of GlytyrLys, Extracellular

Reaction: PMF [side 1] + Glycyl-Tyrosyl-Lysine [side 1] = PMF [side 2] + Glycyl-Tyrosyl-Lysine [side 2]
Mass and charge balanced. Transport between compartments.

The same reaction in each source database:
- BiGG GLYTYRLYSt (Transport of GlytyrLys, Extracellular): H+ [cytosol] + Glycyl-Tyrosyl-Lysine [cytosol] = H+ [extracellular] + Glycyl-Tyrosyl-Lysine [extracellular]
- VMH GLYTYRLYSt: h [extracellular] + Glycyl-Tyrosyl-Lysine [extracellular] => h [cytosol] + Glycyl-Tyrosyl-Lysine [cytosol]
